Pathway figure: Harmful molecular mechanisms in sepsis
Paper: Harmful molecular mechanisms in sepsis. Daniel Rittirsch, et al. Nat Rev Immunol. ;8(10):776-787. PMC2786961, F5

Caption: During sepsis, homeostasis between the various biological systems of the inflammatory network is highly imbalanced. In the initiation of sepsis, the release of a large amount of damage-associated molecular patterns (DAMPs) from invading microorganisms and/or damaged host tissue results in the overstimulation of pattern-recognition receptors (PRRs) on immune cells. Activated immune cells release excessive amounts of pro-inflammatory mediators (resulting in a ‘cytokine storm’), free radicals and enzymes, which converts the normally beneficial effects of inflammation into an excessive response that damages the host. Activation of the adrenergic branch of the autonomic nervous system (ANS) and/or decreased activity of the cholinergic anti-inflammatory pathway (of the parasympathetic branch of the ANS) further amplifies the pro-inflammatory responses of neutrophils, macrophages and dendritic cells in sepsis. The presence of invading microorganisms or their products in the blood can cause systemic activation of the complement system, which results in the excessive generation of complement anaphylatoxins, which, at high concentrations, induce numerous harmful effects. Simultaneous activation of the coagulation system and the inhibition of fibrinolysis as a result of the pro-inflammatory environment and/or damaged endothelium can result in disseminated intravascular coagulation (DIC), which is a major complication of sepsis, and in the amplification of the inflammatory response. The complement, coagulation and fibrinolysis systems are tightly connected through direct interactions of serine proteases, and imbalances in each cascade are intensified in a positive-feedback loop (). Finally, the sustained pro-inflammatory environment affects the functional state of immune effector cells, eventually causing the dysfunction of neutrophils and immunoparalysis. Alterations in leukocyte apoptosis in the later stages of sepsis further account for immunosuppression, which increases the susceptibility to secondary infections.
